# Rex regulon

Organism: Rhodococcus opacus B4
Source: RegPrecise 3
Regulator type: Transcription factor
Regulation mode: repressor
Size: 35 genes in 8 operons
Method: comparative genomics reconstruction; positions are relative to the first gene's start codon

Regulated operons:
- dhaS-adhB. Site: TTGTGACAGCCATCACAA at -40 (score 5.4). Genes: dhaS (ROP_25550): Acetaldehyde dehydrogenase (EC 1.2.1.10); adhB (ROP_25560): Alcohol dehydrogenase (EC 1.1.1.1), Zn-dependent.
- choD. Site: TTGTGGCAGTTGTCACAA at -71 (score 5.9). Genes: choD (ROP_62610): Cholesterol oxidase (EC 1.1.3.6).
- fadD-gpm. Site: CTGTGACTGGTGTCACAA at -9 (score 5.2). Genes: fadD (ROP_17430): Long-chain-fatty-acid--CoA ligase (EC: 6.2.1.3 ); gpm (ROP_17420): Phosphoglycerate mutase (EC 5.4.2.1).
- coxM-coxS-coxL-coxF-coxD-coxG-coxE. Site: TTGTGAGGTAGGTCACAA at -17 (score 4.4). Genes: coxM (ROP_52770): Carbon monoxide dehydrogenase medium chain (EC 1.2.99.2); coxS (ROP_52780): Carbon monoxide dehydrogenase small chain (EC 1.2.99.2); coxL (ROP_52790): Carbon monoxide dehydrogenase form I, large chain( EC:1.2.99.2 ); coxF (ROP_52800): Carbon monoxide dehydrogenase F protein; coxD (ROP_52810): Carbon monoxide dehydrogenase D protein; coxG (ROP_52820): Carbon monoxide dehydrogenase G protein; coxE (ROP_52830): Carbon monoxide dehydrogenase E protein.
- pntAa-pntAb-pntB. Site: CTGTGATCGGGTTCACAA at -215 (score 4.7). Genes: pntAa (ROP_12860): NAD(P) transhydrogenase alpha subunit (EC 1.6.1.2); pntAb (ROP_12850): NAD(P) transhydrogenase alpha subunit (EC 1.6.1.2); pntB (ROP_12840): NAD(P) transhydrogenase subunit beta (EC 1.6.1.2).
- rex-hemA-hemC-hemD-hemB. Site: TTGTGCATGGGTTCACAA at -164 (score 5.8). Genes: rex (ROP_17260): Redox-sensitive transcriptional regulator Rex; hemA (ROP_17250): Glutamyl-tRNA reductase (EC 1.2.1.70); hemC (ROP_17240): Porphobilinogen deaminase (EC 2.5.1.61); hemD (ROP_17230): Uroporphyrinogen-III methyltransferase (EC 2.1.1.107) / Uroporphyrinogen-III synthase (EC 4.2.1.75); hemB (ROP_17220): Porphobilinogen synthase (EC 4.2.1.24).
- nuoA-nuoB-nuoC-nuoD-nuoE-nuoF-nuoG-nuoH-nuoI-nuoJ-nuoK-nuoL-nuoM-nuoN. Site: CTGTGGCATAACTCACAA at -88 (score 3.9). Genes: nuoA (ROP_59710): NADH ubiquinone oxidoreductase chain A (EC 1.6.5.3); nuoB (ROP_59720): NADH-ubiquinone oxidoreductase chain B (EC 1.6.5.3); nuoC (ROP_59730): NADH-ubiquinone oxidoreductase chain C (EC 1.6.5.3); nuoD (ROP_59740): NADH-ubiquinone oxidoreductase chain D (EC 1.6.5.3); nuoE (ROP_59750): NADH-ubiquinone oxidoreductase chain E (EC 1.6.5.3); nuoF (ROP_59760): NADH-ubiquinone oxidoreductase chain F (EC 1.6.5.3); nuoG (ROP_59770): NADH-ubiquinone oxidoreductase chain G (EC 1.6.5.3); nuoH (ROP_59780): NADH-ubiquinone oxidoreductase chain H (EC 1.6.5.3); nuoI (ROP_59790): NADH-quinone oxidoreductase chain I; nuoJ (ROP_59800): NADH-ubiquinone oxidoreductase chain J (EC 1.6.5.3); nuoK (ROP_59810): NADH-ubiquinone oxidoreductase chain K (EC 1.6.5.3); nuoL (ROP_59820): NADH-ubiquinone oxidoreductase chain L (EC 1.6.5.3); nuoM (ROP_59830): NADH-ubiquinone oxidoreductase chain M (EC 1.6.5.3); nuoN (ROP_59840): NADH-ubiquinone oxidoreductase chain N (EC 1.6.5.3).
- whiB. Site: TCGTGAAAGCATTCACAA at -103 (score 6.3). Genes: whiB (ROP_64060): WhiB-family transcriptional regulator involved in differentiation and sporulation.

Biological process: Energy metabolism
Effector: NADH
Regulator family: Rex
Regulator locus tag: ROP_17260
Regulog: Rex - Nocardiaceae
